Pathway figure: Etheno adducts: from tRNA modifications to DNA adducts and back to miscoding ribonucleotides
Paper: Etheno adducts: from tRNA modifications to DNA adducts and back to miscoding ribonucleotides. F. Peter Guengerich, et al. Genes Environ. 2021;43:24. PMC8207595, F4

Caption: Biosynthetic pathway from guanosine (in rRNA) to wybutosine []. Ado-Met: S-adenosylmethionine
